SRSF12: innate immunity interactions
Curated in InnateDB. Organism: Homo sapiens.

- Phosphorylation of SRSF12 by SRPK2 (phosphorylation reaction; SRPK2 as enzyme, SRSF12 as enzyme target). protein kinase assay, PMID 23602568
- Phosphorylation of SRSF12 by SRPK1 (phosphorylation reaction; SRPK1 as enzyme, SRSF12 as enzyme target). protein kinase assay, PMID 23602568